Pathway figure: Targeting Metabolism for Cancer Therapy
Paper: Targeting Metabolism for Cancer Therapy. Alba Luengo, et al. Cell Chem Biol. ;24(9):1161-1180. PMC5744685, F8
Automatic matches of the figure's words to Homo sapiens gene names (unchecked): MTR, MTAP, PRMT5

Caption: Methionine is an essential amino acid that can be used for methylation reactions, cysteine synthesis, and polyamine generation. Methionine is converted to S-adenosylmethionine (SAM) by methionine adenosyltransferase (MAT). Methyl transferases utilize SAM as the methyl donor for many methylation reactions in cells. Demethylation of SAM generates S-adenosylhomocysteine (SAH), which is hydrolyzed to homocysteine (HCys) and adenosine. Methionine is regenerated from homocysteine by transfer of the methyl group from N5-methyl-THF (CH3-THF). Homocysteine is also an intermediate of cysteine synthesis, where serine and homocysteine condense and form cysteine via the transsulfuration pathway. SAM can also support polyamine synthesis when SAM is decarboxylated to form S-adenosylmethioninamine, also known as decarboxylated S-adenosylmethionine (dcSAM). Together with the urea cycle metabolite ornithine, this compound generates putrescine and subsequently spermine and spermidine. In these reactions, dcSAM is converted to 5′-methylthioadenosine (MTA). Accumulation of MTA inhibits the enzyme protein arginine N-methyltrasferase 5 (PRMT5), which uses SAM as a methyl donor to synthesize symmetrical dimethylarginine (sDMA) from arginine. In the methionine cycle, MTA is cleaved to 5-methylthioribose-1-phosphate (MTR) and adenine by the enzyme methylthioadenosine phosphorylase (MTAP). Adenine can be converted to AMP, and the adenosine analogue L-alanosine can limit AMP production via the purine synthesis pathway. MTR can be converted to methionine, completing the methionine cycle.
